Reaction: D-arabinitol (MNXM1018) + NADP(+) (MNXM5) = D-xylulose (MNXM1371292) + H(+) (MNXM1) + NADPH (MNXM738702)
Mass and charge balanced.
Compounds:
- D-arabinitol (MNXM1018; chebi:18333), C5H12O5, charge 0, SMILES OC[C@@H](O)C(O)[C@H](O)CO
- NADP(+) (MNXM5; chebi:58349), C21H25N7O17P3, charge -3, SMILES NC(=O)C1=CC=C[N+]([C@@H]2O[C@H](COP(=O)([O-])OP(=O)([O-])OC[C@H]3O[C@@H](N4C=NC5=C4N=CN=C5N)[C@H](OP(=O)([O-])[O-])[C@@H]3O)[C@@H](O)[C@H]2O)=C1
- D-xylulose (MNXM1371292; chebi:17140), C5H10O5, charge 0, SMILES O=C(CO)[C@@H](O)[C@H](O)CO
- H(+) (MNXM1; mnx:PROTON), H, charge 1, SMILES [H+]
- NADPH (MNXM738702; chebi:57783), C21H26N7O17P3, charge -4, SMILES NC(=O)C1=CN([C@@H]2O[C@H](COP(=O)([O-])OP(=O)([O-])OC[C@H]3O[C@@H](N4C=NC5=C4N=CN=C5N)[C@H](OP(=O)([O-])[O-])[C@@H]3O)[C@@H](O)[C@H]2O)C=CC1

The same reaction in each source database:
- MetaCyc: D-arabinitol + NADP+ => D-xylulose + NADPH + H+
- Rhea: D-arabinitol + NADP(+) = D-xylulose + NADPH + H(+)
- SABIO-RK: H+ + NADPH + D-Xylulose = NADP+ + D-Arabitol

Names: D-arabinitol dehydrogenase (NADP(+))
EC numbers: 1.1.1.287 (D-arabinitol dehydrogenase (NADP(+)))
Source identifiers: MetaCyc RXN-7971, Rhea 21276, SABIO-RK 6502
MetaNetX MNXR197984
